Regulated operon: yjbE
Species: Bacillus subtilis 168
Database: DBTBS 4.1

Genes
Genes Synonyms Direction Genome position Function COG ID
yjbE
- 1228135..1228791 COG0861P

Operon evidence: Genome analysis
Reference:

Promoters

Binding factor Regulation Location Absolute position Binding seq.(cis-element) Experimental evidence
SigE Promoter ND ND ND Feucht A, et al. (2003): AR DB RG

Terminator

Terminator sequence Absolute position Position from stop codon Free energy [kcal/mol] Downstream of
TGAAAAATAAAAGAAGGCTGATGACTCAGCCTTCTTTTGATGATAC
               >>>>>>    <<<<<<
1228114..1228129
6..21
-10.3
yjbE
